Compound: H+ (part 3 of 9)
KEGG compound C00080

Reactions
* Toluene + Oxygen + NADH + H+ <=> o-Cresol + NAD+ + H2O (R03560, EC 1.14.13.243)
* Toluene + Oxygen + NADPH + H+ <=> 3-Cresol + NADP+ + H2O (R03562, EC 1.14.13.-)
* 3-Cresol + Oxygen + NADPH + H+ <=> 2,3-Dihydroxytoluene + NADP+ + H2O (R03566, EC 1.14.13.7)
* 4-Cresol + Oxygen + NADPH + H+ <=> 4-Methylcatechol + NADP+ + H2O (R03568, EC 1.14.13.7)
* Allyl alcohol + NADP+ <=> Acrolein + NADPH + H+ (R03572, EC 1.1.1.54)
* D-Apiitol + NAD+ <=> D-Apiose + NADH + H+ (R03577, EC 1.1.1.114)
* Geraniol + NADP+ <=> Geranial + NADPH + H+ (R03581, EC 1.1.1.183)
* Indan-1-ol + NAD+ <=> Indanone + NADH + H+ (R03582, EC 1.1.1.112)
* Indan-1-ol + NADP+ <=> Indanone + NADPH + H+ (R03583, EC 1.1.1.112)
* L-Glycol + NAD+ <=> 2-Hydroxycarbonyl compound + NADH + H+ (R03584, EC 1.1.1.185)
* L-Glycol + NADP+ <=> 2-Hydroxycarbonyl compound + NADPH + H+ (R03585, EC 1.1.1.185)
* L-Xylose + NADP+ <=> L-Xylono-1,4-lactone + NADPH + H+ (R03586, EC 1.1.1.113)
* Morphine + NAD+ <=> Morphinone + NADH + H+ (R03591, EC 1.1.1.218)
* Morphine + NADP+ <=> Morphinone + NADPH + H+ (R03592, EC 1.1.1.218, 1.1.1.247)
* Hydrogen selenide + 3 NADP+ + 3 H2O <=> Selenite + 3 NADPH + 5 H+ (R03596, EC 1.8.1.9)
* Hydrogen selenide + 3 Acceptor + 3 H2O <=> Selenite + 3 Reduced acceptor + 2 H+ (R03597, EC 1.8.99.-)
* Hydrogen selenide + 6 Oxidized ferredoxin + 3 H2O <=> Selenite + 6 Reduced ferredoxin + 8 H+ (R03600, EC 1.8.7.1)
* o-Cresol + Oxygen + NADH + H+ <=> 2,3-Dihydroxytoluene + NAD+ + H2O (R03608, EC 1.14.13.243)
* Calcidiol + 2 Reduced adrenal ferredoxin + 2 H+ + Oxygen <=> Calcitriol + Oxidized adrenal ferredoxin + H2O (R03610, EC 1.14.15.18)
* ATP + Peptide diphthine + Ammonia + H+ <=> AMP + Diphosphate + Peptide diphthamide (R03613, EC 6.3.1.14)
* Ephedrine + NAD+ <=> (R)-2-Methylimino-1-phenylpropan-1-ol + NADH + H+ (R03614, EC 1.5.1.18)
* Phthalate + Oxygen + NADH + H+ <=> cis-4,5-Dihydroxycyclohexa-1(6),2-diene-1,2-dicarboxylate + NAD+ (R03630, EC 1.14.12.7)
* Leucocyanidin + NADP+ <=> Taxifolin + NADPH + H+ (R03636, EC 1.1.1.219)
* Taxifolin + Oxygen + NADH + H+ <=> 2,3-Dihydrogossypetin + NAD+ + H2O (R03637, EC 1.14.13.19)
* Taxifolin + Oxygen + NADPH + H+ <=> 2,3-Dihydrogossypetin + NADP+ + H2O (R03638, EC 1.14.13.19)
* Vitamin K + NADH + H+ <=> Reduced Vitamin K + NAD+ (R03643, EC 1.6.5.2)
* Coformycin + NADP+ <=> 8-Oxocoformycin + NADPH + H+ (R03667, EC 1.1.1.235)
* Lanosterol + NADPH + H+ <=> 24,25-Dihydrolanosterol + NADP+ (R03689, EC 1.3.1.72)
* (S,S)-Butane-2,3-diol + NAD+ <=> (S)-Acetoin + NADH + H+ (R03707, EC 1.1.1.76)
* 3-(2-Hydroxyphenyl)propanoate + NAD+ <=> trans-2-Hydroxycinnamate + NADH + H+ (R03709, EC 1.3.1.11)
* Albendazole + Oxygen + NADPH + H+ <=> Albendazole S-oxide + NADP+ + H2O (R03712, EC 1.14.13.32)
* 11beta,21-Dihydroxy-3,20-oxo-5beta-pregnan-18-al + NADP+ <=> Aldosterone + NADPH + H+ (R03713, EC 1.3.1.3)
* Chlordecone alcohol + NADP+ <=> Chlordecone + NADPH + H+ (R03716, EC 1.1.1.225)
* Octadecanal + Oxygen + 2 NADPH + 2 H+ <=> Heptadecane + Formate + H2O + 2 NADP+ (R03728, EC 4.1.99.5)
* (2S)-2-{[1-(R)-Carboxyethyl]amino}pentanoate + NAD+ + H2O <=> L-Norvaline + Pyruvate + NADH + H+ (R03732, EC 1.5.1.28)
* Threonate + NAD+ <=> 3-Dehydro-L-threonate + NADH + H+ (R03733, EC 1.1.1.129)
* Thyroxine + Reduced acceptor <=> Triiodothyronine + Iodide + Acceptor + H+ (R03734, EC 1.21.99.4)
* (+)-cis-Sabinol + NAD+ <=> (+)-Sabinone + NADH + H+ (R03745, EC 1.1.1.228)
* 7beta-Hydroxysteroid + NADP+ <=> 7-Oxosteroid + NADPH + H+ (R03753, EC 1.1.1.201)
* (R)-1-Aminopropan-2-ol + NAD+ <=> Aminoacetone + NADH + H+ (R03759, EC 1.1.1.75)
* Asparagusate + NADH + H+ <=> 3-Sulfanyl-2-(sulfanylmethyl)propanoate + NAD+ (R03761, EC 1.8.1.11)
* 23,24-Dihydrocucurbitacin B + NAD+ <=> Cucurbitacin B + NADH + H+ (R03763, EC 1.3.1.5)
* 23,24-Dihydrocucurbitacin B + NADP+ <=> Cucurbitacin B + NADPH + H+ (R03764, EC 1.3.1.5)
* Octanoyl-CoA + NADP+ <=> trans-Oct-2-enoyl-CoA + NADPH + H+ (R03776, EC 1.3.1.38, 1.3.1.8)
* 5,12-Dihydroxanthommatin + NAD+ <=> Xanthommatin + NADH + H+ (R03787, EC 1.3.1.41)
* (R)-Mandelate + NAD+ <=> alpha-Oxo-benzeneacetic acid + NADH + H+ (R03790, EC 1.1.1.379)
* (S)-Mandelate + NAD+ <=> alpha-Oxo-benzeneacetic acid + NADH + H+ (R03792, EC 1.1.1.-)
* S-Adenosyl-L-methionine + G(5')pppPur-mRNA + H+ <=> S-Adenosyl-L-homocysteine + m7G(5')pppR-mRNA (R03805, EC 2.1.1.56)
* Linoleoyl-CoA + 2 Ferrocytochrome b5 + Oxygen + 2 H+ <=> gamma-Linolenoyl-CoA + 2 Ferricytochrome b5 + 2 H2O (R03814, EC 1.14.19.3)
* Dihydrolipoylprotein + NAD+ <=> Lipoylprotein + NADH + H+ (R03815, EC 1.8.1.4)
* Phylloquinone + NADH + H+ <=> Phylloquinol + NAD+ (R03816, EC 1.6.5.2)
* Plastoquinol + 2 Oxidized plastocyanin + 2 H+ <=> Plastoquinone + 2 Reduced plastocyanin + 4 H+ (R03817, EC 7.1.1.6)
* Trypanothione + NADP+ <=> Trypanothione disulfide + NADPH + H+ (R03821, EC 1.8.1.12)
* dTDP-galactose + H2O + 2 NAD+ <=> dTDP-D-galacturonate + 2 NADH + 2 H+ (R03826, EC 1.1.1.186)
* (2S)-Flavan-4-ol + NADP+ <=> (2S)-Flavanone + NADPH + H+ (R03827, EC 1.1.1.234)
* S-Adenosyl-L-methionine + 3'-Hydroxy-N-methyl-(S)-coclaurine <=> S-Adenosyl-L-homocysteine + (S)-Reticuline + H+ (R03832, EC 2.1.1.116)
* Chlorophyllide + NADP+ <=> Protochlorophyllide + NADPH + H+ (R03845, EC 1.3.1.33)
* Corticosterone + NAD+ <=> 11-Dehydrocorticosterone + NADH + H+ (R03847, EC 1.1.1.-)
* Corticosterone + NADP+ <=> 11-Dehydrocorticosterone + NADPH + H+ (R03848, EC 1.1.1.146)
* 11beta,21-Dihydroxy-5beta-pregnane-3,20-dione + NADP+ <=> Corticosterone + NADPH + H+ (R03850, EC 1.3.1.3)
* 11-Deoxycorticosterone + 2 Reduced ferredoxin + Oxygen + 2 H+ <=> Corticosterone + 2 Oxidized ferredoxin + H2O (R03851, EC 1.14.15.4)
* Lauroyl-CoA + NADP+ <=> 2-trans-Dodecenoyl-CoA + NADPH + H+ (R03856, EC 1.3.1.38, 1.3.1.8)
* Leukotriene B4 + NAD+ <=> 12-Keto-leukotriene B4 + H+ + NADH (R03863, EC 1.3.1.48)
* Leukotriene B4 + NADP+ <=> 12-Keto-leukotriene B4 + H+ + NADPH (R03864, EC 1.3.1.48)
* (S)-Methylmalonate semialdehyde + NAD+ + H2O <=> Methylmalonate + NADH + H+ (R03869, EC 1.2.1.3)
* ATP + Protoporphyrin + Magnesium cation + H2O <=> ADP + Orthophosphate + Magnesium protoporphyrin + 2 H+ (R03877, EC 6.6.1.1)
* UDP-L-rhamnose + NADP+ <=> UDP-4-dehydro-6-deoxy-D-glucose + NADPH + H+ (R03879, EC 1.1.1.-)
* 1,2-Dihydrosantonin + NAD+ <=> alpha-Santonin + NADH + H+ (R03882, EC 1.3.1.47)
* 1,2-Dihydrosantonin + NADP+ <=> alpha-Santonin + NADPH + H+ (R03883, EC 1.3.1.47)
* 10-Hydroxydecanoic acid + NAD+ <=> 10-Oxodecanoate + NADH + H+ (R03886, EC 1.1.1.66)
* 2-Aminomuconate semialdehyde + NAD+ + H2O <=> 2-Aminomuconate + H+ + NADH (R03889, EC 1.2.1.32)
* beta-Nitropropanoate + NADP+ <=> 3-Nitroacrylate + NADPH + H+ (R03900, EC 1.3.1.16)
* Protein dithiol + NAD+ <=> Protein disulfide + NADH + H+ (R03913, EC 1.8.1.8)
* Protein dithiol + NADP+ <=> Protein disulfide + NADPH + H+ (R03914, EC 1.8.1.8)
* Sinapyl alcohol + NADP+ <=> Sinapoyl aldehyde + NADPH + H+ (R03918, EC 1.1.1.195)
* 3-Methyloxindole + NADP+ <=> 3-Methyleneoxindole + NADPH + H+ (R03930, EC 1.3.1.17)
* 20alpha,22beta-Dihydroxycholesterol + Oxygen + 2 Reduced adrenal ferredoxin + 2 H+ <=> 4-Methylpentanal + Pregnenolone + 2 H2O + 2 Oxidized adrenal ferredoxin (R03933, EC 1.14.15.6)
* L-Rhamnofuranose + NAD+ <=> L-Rhamnono-1,4-lactone + NADH + H+ (R03942, EC 1.1.1.173)
* (-)-Perillyl alcohol + NAD+ <=> Perillyl aldehyde + NADH + H+ (R03945, EC 1.1.1.144)
* Precorrin 2 + NAD+ <=> Sirohydrochlorin + NADH + H+ (R03947, EC 1.3.1.76)
* S-Adenosyl-L-methionine + Precorrin 2 <=> S-Adenosyl-L-homocysteine + Precorrin 3A + H+ (R03948, EC 2.1.1.130)
* 2'-Hydroxydihydrodaidzein + NADP+ <=> 2'-Hydroxydaidzein + NADPH + H+ (R03962, EC 1.3.1.51)
* 2-Butyne-1,4-diol + NAD+ <=> 4-Hydroxy-2-butynal + NADH + H+ (R03963, EC 1.1.1.165)
* 2-Hydroxybiphenyl + Oxygen + NADH + H+ <=> Biphenyl-2,3-diol + NAD+ + H2O (R03964, EC 1.14.13.44)
* Pentachlorophenol + Oxygen + NADPH + H+ <=> Chloranil + Cl- + NADP+ + H2O (R03982, EC 1.14.13.50)
* Tetradecanoyl-CoA + NADP+ <=> trans-Tetradec-2-enoyl-CoA + NADPH + H+ (R03989, EC 1.3.1.38, 1.3.1.8)
* 2,4-Dichlorophenol + Oxygen + NADPH + H+ <=> 3,5-Dichlorocatechol + NADP+ + H2O (R03997, EC 1.14.13.20)
* Anthraniloyl-CoA + Oxygen + 2 NADH + 2 H+ <=> 2-Amino-5-oxocyclohex-1-enecarbonyl-CoA + H2O + 2 NAD+ (R03998, EC 1.14.13.40)
* Anthraniloyl-CoA + Oxygen + 2 NADPH + 2 H+ <=> 2-Amino-5-oxocyclohex-1-enecarbonyl-CoA + H2O + 2 NADP+ (R03999, EC 1.14.13.40)
* 2 Ferricytochrome c3 + Hydrogen <=> 2 Ferrocytochrome c3 + 2 H+ (R04015, EC 1.12.2.1)
* N-Methylputrescine + Oxygen + H+ <=> 1-Methylpyrrolinium + Hydrogen peroxide + Ammonia (R04027, EC 1.4.3.21)
* 2-Acetamidofluorene + NAD+ + H2O <=> N-Hydroxy-2-acetamidofluorene + NADH + H+ (R04046, EC 1.7.1.12)
* 2-Acetamidofluorene + NADP+ + H2O <=> N-Hydroxy-2-acetamidofluorene + NADPH + H+ (R04047, EC 1.7.1.12)
* 2-Deoxy-D-gluconate + NAD+ <=> 3-Dehydro-2-deoxy-D-gluconate + NADH + H+ (R04049, EC 1.1.1.125)
* (+/-)-trans-Acenaphthene-1,2-diol + 2 NADP+ <=> Acenaphthenequinone + 2 NADPH + 2 H+ (R04059, EC 1.10.1.1)
* Anhydrotetracycline + Oxygen + NADPH + H+ <=> 5a,11a-Dehydrotetracycline + NADP+ + H2O (R04060, EC 1.14.13.38)
* Imidazole-4-acetaldehyde + NAD+ + H2O <=> Imidazole-4-acetate + NADH + H+ (R04065, EC 1.2.1.3)
* Imidazole-4-acetate + Oxygen + NADH + H+ <=> 4-Imidazolone-5-acetate + NAD+ + H2O (R04066, EC 1.14.13.5)
* 1-Methylnicotinamide + Oxygen + H2O <=> N1-Methyl-4-pyridone-5-carboxamide + Hydrogen peroxide + H+ (R04085, EC 1.2.3.1)
* Toluene-cis-dihydrodiol + NAD+ <=> 2,3-Dihydroxytoluene + NADH + H+ (R04088, EC 1.3.1.19)
* O-Acetyl-L-serine + 3,4-Dihydroxypyridine + H+ <=> 3-(3,4-Dihydroxypyridin-1-yl)-L-alanine + Acetate (R04091, EC 2.5.1.52)
* 3alpha-Hydroxyglycyrrhetinate + NADP+ <=> 3-Oxoglycyrrhetinate + NADPH + H+ (R04099, EC 1.1.1.230)
* 4-Chlorobenzoyl-CoA + H2O <=> 4-Hydroxybenzoyl-CoA + Cl- + H+ (R04101, EC 3.8.1.7)
* Ethyl (R)-3-hydroxyhexanoate + NADP+ <=> Ethyl 3-oxohexanoate + NADPH + H+ (R04105, EC 1.1.1.279)
* Ethyl (S)-3-hydroxyhexanoate + NADP+ <=> Ethyl 3-oxohexanoate + NADPH + H+ (R04106, EC 1.1.1.280)
* L-Glutamyl-tRNA(Glu) + NADPH + H+ <=> (S)-4-Amino-5-oxopentanoate + tRNA(Glu) + NADP+ (R04109, EC 1.2.1.70)
* cis-1,2-Dihydronaphthalene-1,2-diol + NAD+ <=> Naphthalene-1,2-diol + NADH + H+ (R04115, EC 1.3.1.29)
* Transferrin[Fe(II)]2 + NAD+ + H+ <=> Transferrin[Fe(III)]2 + NADH (R04123, EC 1.16.1.2)
* 2,6-Dihydroxypyridine + Oxygen + NADH + H+ <=> 2,3,6-Trihydroxypyridine + NAD+ + H2O (R04130, EC 1.14.13.10)
* 3-Hydroxybenzyl alcohol + NADP+ <=> 3-Hydroxybenzaldehyde + NADPH + H+ (R04136, EC 1.1.1.97)
* Lithocholic acid + NAD+ <=> 3-Oxo-5beta-cholanate + NADH + H+ (R04139, EC 1.1.1.52)
* 5-Acetamidopentanoate + NADH + H+ + CO2 <=> 6-Acetamido-2-oxohexanoate + NAD+ + H2O (R04142, EC 1.2.4.-)
* Nicotinate D-ribonucleotide + Dimethylbenzimidazole <=> Nicotinate + N1-(5-Phospho-alpha-D-ribosyl)-5,6-dimethylbenzimidazole + H+ (R04148, EC 2.4.2.21)
* (+)-cis-3,4-Dihydrophenanthrene-3,4-diol + NAD+ <=> Phenanthrene-3,4-diol + NADH + H+ (R04151, EC 1.3.1.49)
* Dimethylsulfonioacetate + L-Homocysteine <=> S-Methylthioglycolate + L-Methionine + H+ (R04153, EC 2.1.1.3)
* 21-Hydroxypregnenolone + NAD+ <=> 11-Deoxycorticosterone + NADH + H+ (R04163, EC 1.1.1.145, 5.3.3.1)
* NAD+ + ADP-D-ribosyl-acceptor <=> Nicotinamide + ADP-D-ribosyl-acceptor + H+ (R04176, EC 2.4.2.30)
* (S)-3-(Imidazol-5-yl)lactate + NAD+ <=> Imidazol-5-yl-pyruvate + NADH + H+ (R04185, EC 1.1.1.111)
* (S)-3-(Imidazol-5-yl)lactate + NADP+ <=> Imidazol-5-yl-pyruvate + NADPH + H+ (R04186, EC 1.1.1.111)
* 2,3,4,5-Tetrahydrodipicolinate + NAD+ + H2O <=> (2S,4S)-4-Hydroxy-2,3,4,5-tetrahydrodipicolinate + NADH + H+ (R04198, EC 1.17.1.8)
* 2,3,4,5-Tetrahydrodipicolinate + NADP+ + H2O <=> (2S,4S)-4-Hydroxy-2,3,4,5-tetrahydrodipicolinate + NADPH + H+ (R04199, EC 1.17.1.8)
* (2R,4S)-2,4-Diaminopentanoate + H2O + NAD+ <=> 2-Amino-4-oxopentanoic acid + Ammonia + NADH + H+ (R04200, EC 1.4.1.12, 1.4.1.26)
* (2R,4S)-2,4-Diaminopentanoate + NADP+ + H2O <=> 2-Amino-4-oxopentanoic acid + NADPH + Ammonia + H+ (R04201, EC 1.4.1.12)
* (2S,3S)-3-Hydroxy-2-methylbutanoyl-CoA + NAD+ <=> 2-Methylacetoacetyl-CoA + NADH + H+ (R04203, EC 1.1.1.178, 1.1.1.35)
* 4-Phospho-D-erythronate + NAD+ <=> 2-Oxo-3-hydroxy-4-phosphobutanoate + NADH + H+ (R04210, EC 1.1.1.290)
* 4-Nitroquinoline N-oxide + 2 NADH + 2 H+ <=> 4-Hydroxyaminoquinoline N-oxide + 2 NAD+ + H2O (R04228, EC 1.7.1.9)
* 4-Nitroquinoline N-oxide + 2 NADPH + 2 H+ <=> 4-Hydroxyaminoquinoline N-oxide + 2 NADP+ + H2O (R04229, EC 1.7.1.9)
* Propane-1,2-diol 1-phosphate + NAD+ <=> Hydroxyacetone phosphate + NADH + H+ (R04236, EC 1.1.1.7)
* Phosphonoacetaldehyde + NAD+ + H2O <=> Phosphonoacetate + NADH + H+ (R04251, EC 1.2.1.-)
* Leukotriene E4 + Oxygen + NADPH + H+ <=> 20-Hydroxyleukotriene E4 + NADP+ + H2O (R04256, EC 1.14.13.34)
* 7alpha-Hydroxycholesterol + NAD+ <=> 7alpha-Hydroxycholest-4-en-3-one + NADH + H+ (R04263, EC 1.1.1.181)
* 7alpha-Hydroxycholesterol + NADP+ <=> 7alpha-Hydroxycholest-4-en-3-one + NADPH + H+ (R04264, EC 1.1.1.181)
* CDP-3,6-dideoxy-D-glucose + NADP+ <=> CDP-4-dehydro-3,6-dideoxy-D-glucose + NADPH + H+ (R04265, EC 1.1.1.342)
* 2-Hydroxy-2-hydropyrone-4,6-dicarboxylate + NAD+ <=> 2-Pyrone-4,6-dicarboxylate + NADH + H+ (R04278, EC 1.1.1.312)
* 2-Hydroxy-2-hydropyrone-4,6-dicarboxylate + NADP+ <=> 2-Pyrone-4,6-dicarboxylate + NADPH + H+ (R04279, EC 1.1.1.312)
* 6-Lactoyl-5,6,7,8-tetrahydropterin + NADP+ <=> 6-Pyruvoyltetrahydropterin + NADPH + H+ (R04285, EC 1.1.1.184, 1.1.1.21)
* para-(Dimethylamino)azobenzene + NADP+ + H2O <=> 4-(Dimethylamino)phenylazoxybenzene + NADPH + H+ (R04303, EC 1.7.1.11)
* 4-Hydroxyphenylethanol + NAD+ <=> 4-Hydroxyphenylacetaldehyde + NADH + H+ (R04304, EC 1.1.1.90)
* trans-4-Hydroxycyclohexanecarboxylate + NAD+ <=> 4-Oxocyclohexanecarboxylate + NADH + H+ (R04307, EC 1.1.1.226)
* Etiocholanolone + NAD+ <=> 5beta-Androstane-3,17-dione + NADH + H+ (R04309, EC 1.1.1.152, 1.1.1.50)
* Etiocholanolone + NADP+ <=> 5beta-Androstane-3,17-dione + NADPH + H+ (R04310, EC 1.1.1.50)
* trans-2,3-Dehydroacyl-CoA + NADP+ <=> (2E,4E)-2,4-Dienoyl-CoA + NADPH + H+ (R04319, EC 1.3.1.34)
* Lathosterol + CO2 + 4 H2O + 3 NADP+ <=> Methostenol + 3 Oxygen + 3 NADPH + 3 H+ (R04328, EC 1.1.1.170, 1.1.1.270)
* Androstan-3alpha,17beta-diol + NAD+ <=> Dihydrotestosterone + NADH + H+ (R04330, EC 1.1.1.239, 1.1.1.357)
* Thiomorpholine 3-carboxylate + NAD+ <=> 3,4-Dehydrothiomorpholine-3-carboxylate + NADH + H+ (R04339, EC 1.5.1.25)
* Thiomorpholine 3-carboxylate + NADP+ <=> 3,4-Dehydrothiomorpholine-3-carboxylate + NADPH + H+ (R04340, EC 1.5.1.25)
* 5alpha-Androstan-3beta,17beta-diol + NADP+ <=> Dihydrotestosterone + NADPH + H+ (R04344, EC 1.1.1.210)
* 1-Alkyl-sn-glycero-3-phosphate + NADP+ <=> O-Alkylglycerone phosphate + NADPH + H+ (R04360, EC 1.1.1.101)
* Benzyl (2R,3S)-2-methyl-3-hydroxybutanoate + NADP+ <=> Benzyl 2-methyl-3-oxobutanoate + NADPH + H+ (R04370, EC 1.1.1.217)
* Diethyl (2R,3R)-2-methyl-3-hydroxysuccinate + NADP+ <=> Diethyl 2-methyl-3-oxosuccinate + NADPH + H+ (R04387, EC 1.1.1.229)
* alpha-Aminoadipoyl-S-acyl enzyme + NADPH + H+ <=> L-2-Aminoadipate 6-semialdehyde + Holo-Lys2 + NADP+ (R04390, EC 1.2.1.95)
* (6S,9R)-Vomifoliol + NAD+ <=> Dehydrovomifoliol + NADH + H+ (R04412, EC 1.1.1.221)
* 2-Hydroxy-5-carboxymethylmuconate semialdehyde + NAD+ + H2O <=> 5-Carboxymethyl-2-hydroxymuconate + NADH + H+ (R04418, EC 1.1.1.312, 1.2.1.60)
* 2-Hydroxy-5-carboxymethylmuconate semialdehyde + NADP+ + H2O <=> 5-Carboxymethyl-2-hydroxymuconate + NADPH + H+ (R04419, EC 1.1.1.312)
* (2R,3S)-3-Isopropylmalate + NAD+ <=> (2S)-2-Isopropyl-3-oxosuccinate + NADH + H+ (R04426, EC 1.1.1.85)
* Butyryl-[acp] + NAD+ <=> But-2-enoyl-[acyl-carrier protein] + NADH + H+ (R04429, EC 1.3.1.9, 2.3.1.-)
* Butyryl-[acp] + NADP+ <=> But-2-enoyl-[acyl-carrier protein] + NADPH + H+ (R04430, EC 1.3.1.10, 1.3.1.104)
* (R)-2,3-Dihydroxy-3-methylbutanoate + NADP+ <=> (S)-2-Acetolactate + NADPH + H+ (R04439, EC 1.1.1.383, 1.1.1.86)
* (R)-2,3-Dihydroxy-3-methylbutanoate + NADP+ <=> 3-Hydroxy-3-methyl-2-oxobutanoic acid + NADPH + H+ (R04440, EC 1.1.1.86)
* L-1-Pyrroline-3-hydroxy-5-carboxylate + NAD+ + 2 H2O <=> L-erythro-4-Hydroxyglutamate + NADH + H+ (R04444, EC 1.2.1.88)
* L-1-Pyrroline-3-hydroxy-5-carboxylate + NADP+ + 2 H2O <=> L-erythro-4-Hydroxyglutamate + NADPH + H+ (R04445, EC 1.2.1.88)
* 4-Carboxy-2-hydroxymuconate semialdehyde + NADP+ + H2O <=> (1E,3E)-4-Hydroxybuta-1,3-diene-1,2,4-tricarboxylate + NADPH + H+ (R04453)
* 5,10-Methenyltetrahydromethanopterin + Hydrogen <=> 5,10-Methylenetetrahydromethanopterin + H+ (R04455, EC 1.12.98.2)
* 5,10-Methylenetetrahydromethanopterin + Coenzyme F420 + H+ <=> 5,10-Methenyltetrahydromethanopterin + Reduced coenzyme F420 (R04456, EC 1.5.98.1)
* 3beta-Hydroxy-4beta-methyl-5alpha-cholest-7-ene-4alpha-carboxylate + NAD+ <=> 4alpha-Methyl-5alpha-cholest-7-en-3-one + CO2 + NADH + H+ (R04483, EC 1.1.1.170)
* 4,4-Dimethyl-5alpha-cholest-7-en-3beta-ol + 2 Ferrocytochrome b5 + Oxygen + 2 H+ <=> 4alpha-Hydroxymethyl-4beta-methyl-5alpha-cholest-7-en-3beta-ol + 2 Ferricytochrome b5 + H2O (R04501, EC 1.14.18.9)
* S-Adenosyl-L-methionine + Tomentin <=> S-Adenosyl-L-homocysteine + Chrysosplenol D + H+ (R04505, EC 2.1.1.84)
* 3alpha,7alpha-Dihydroxy-5beta-cholestan-26-al + NAD+ + H2O <=> 3alpha,7alpha-Dihydroxy-5beta-cholestanate + NADH + H+ (R04506, EC 1.2.1.3)
* (15S)-15-Hydroxy-5,8,11-cis-13-trans-eicosatetraenoate + NAD+ <=> 15-OxoETE + NADH + H+ (R04517, EC 1.1.1.232)
* (15S)-15-Hydroxy-5,8,11-cis-13-trans-eicosatetraenoate + NADP+ <=> 15-OxoETE + NADPH + H+ (R04518, EC 1.1.1.232)
* 1-Methyl-4-phenyl-1,2,3,6-tetrahydropyridine + NADPH + H+ + Oxygen <=> 1-Methyl-4-phenyl-1,2,3,6-tetrahydropyridine N-oxide + NADP+ + H2O (R04523, EC 1.14.13.8)
* 3-Hydroxy-2-methylpyridine-4,5-dicarboxylate + NADH + H+ <=> 2-Methyl-3-hydroxy-5-formylpyridine-4-carboxylate + H2O + NAD+ (R04524, EC 1.2.1.100)
* (3R)-3-Hydroxybutanoyl-[acyl-carrier protein] + NADP+ <=> Acetoacetyl-[acp] + NADPH + H+ (R04533, EC 1.1.1.100, 2.3.1.85)
* (3R)-3-Hydroxyoctanoyl-[acyl-carrier protein] + NADP+ <=> 3-Oxooctanoyl-[acp] + NADPH + H+ (R04536, EC 1.1.1.100, 2.3.1.85)
* (3R)-3-Hydroxypalmitoyl-[acyl-carrier protein] + NADP+ <=> 3-Oxohexadecanoyl-[acp] + NADPH + H+ (R04543, EC 1.1.1.100, 2.3.1.85)
* Alprostadil + NADP+ <=> (13E)-11alpha-Hydroxy-9,15-dioxoprost-13-enoate + NADPH + H+ (R04552, EC 1.1.1.197)
* (5Z)-11alpha-Hydroxy-9,15-dioxoprostanoate + NAD+ <=> (5Z,13E)-11alpha-Hydroxy-9,15-dioxoprost-5,13-dienoate + NADH + H+ (R04556, EC 1.3.1.48)
* (5Z)-11alpha-Hydroxy-9,15-dioxoprostanoate + NADP+ <=> (5Z,13E)-11alpha-Hydroxy-9,15-dioxoprost-5,13-dienoate + NADPH + H+ (R04557, EC 1.3.1.48)
* (3R)-3-Hydroxytetradecanoyl-[acyl-carrier protein] + NADP+ <=> 3-Oxotetradecanoyl-[acp] + NADPH + H+ (R04566, EC 1.1.1.100, 2.3.1.85)
* 3-Hydroxy-4-hydroxymethyl-2-methylpyridine-5-carboxylate + Oxygen + NADPH + H+ <=> 2-(Hydroxymethyl)-3-(acetamidomethylene)succinate + NADP+ (R04570, EC 1.14.13.241)
* 1-Alkyl-2-acylglycerophosphoethanolamine + 2 Ferrocytochrome b5 + Oxygen + 2 H+ <=> O-1-Alk-1-enyl-2-acyl-sn-glycero-3-phosphoethanolamine + 2 Ferricytochrome b5 + 2 H2O (R04571, EC 1.14.19.77)
* Stizolobate + NADH + H+ <=> 4-(L-Alanin-3-yl)-2-hydroxy-cis,cis-muconate 6-semialdehyde + NAD+ (R04598, EC 1.13.11.29)
* Stizolobate + NADPH + H+ <=> 4-(L-Alanin-3-yl)-2-hydroxy-cis,cis-muconate 6-semialdehyde + NADP+ (R04599, EC 1.13.11.29)
* Stizolobinate + NADH + H+ <=> 5-(L-Alanin-3-yl)-2-hydroxy-cis,cis-muconate 6-semialdehyde + NAD+ (R04600, EC 1.13.11.30)
* Stizolobinate + NADPH + H+ <=> 5-(L-Alanin-3-yl)-2-hydroxy-cis,cis-muconate 6-semialdehyde + NADP+ (R04601, EC 1.13.11.30)
* (+/-)-5-[(tert-Butylamino)-2'-hydroxypropoxy]-1,2,3,4-tetrahydro-1-naphthol + NADP+ <=> (+/-)-5-[(tert-Butylamino)-2'-hydroxypropoxy]-3,4-dihydro-1(2H)-naphthalenone + NADPH + H+ (R04623, EC 1.1.1.160)
* 17alpha,20alpha-Dihydroxycholesterol + 2 Oxygen + 4 H+ + 4 Reduced adrenal ferredoxin <=> 17alpha-Hydroxypregnenolone + 4-Methylpentanal + 3 H2O + 4 Oxidized adrenal ferredoxin (R04676, EC 1.14.15.6)
* 16alpha-Hydroxyandrost-4-ene-3,17-dione + H+ + NADH <=> 16alpha-Hydroxydehydroepiandrosterone + NAD+ (R04678, EC 1.1.1.145, 5.3.3.1)
* Estriol + NAD+ <=> 16alpha-Hydroxyestrone + NADH + H+ (R04681, EC 1.1.1.62)
* Estriol + NADP+ <=> 16alpha-Hydroxyestrone + NADPH + H+ (R04682, EC 1.1.1.62)
* (2R,5S)-2,5-Diaminohexanoate + H2O + NAD+ <=> 2-Amino-5-oxohexanoate + Ammonia + NADH + H+ (R04687, EC 1.4.1.12)
* (2R,5S)-2,5-Diaminohexanoate + H2O + NADP+ <=> 2-Amino-5-oxohexanoate + Ammonia + NADPH + H+ (R04688, EC 1.4.1.12)
* S-Adenosyl-L-methionine + (S)-Coclaurine <=> S-Adenosyl-L-homocysteine + (S)-N-Methylcoclaurine + H+ (R04692, EC 2.1.1.115, 2.1.1.140)
* Salutaridinol + NADP+ <=> Salutaridine + NADPH + H+ (R04697, EC 1.1.1.248)
* Dihydrosanguinarine + Oxygen + H+ <=> Sanguinarine + Hydrogen peroxide (R04703, EC 1.3.3.8, 1.5.3.12)
* S-Adenosyl-L-methionine + 12-Hydroxydihydrochelirubine <=> S-Adenosyl-L-homocysteine + Dihydromacarpine + H+ (R04705, EC 2.1.1.120)
* Dihydrochelirubine + Oxygen + H+ <=> Chelirubine + Hydrogen peroxide (R04706, EC 1.5.3.12)
* S-Adenosyl-L-methionine + 10-Hydroxydihydrosanguinarine <=> S-Adenosyl-L-homocysteine + Dihydrochelirubine + H+ (R04707, EC 2.1.1.119)
* S-Adenosyl-L-methionine + 3-Hexaprenyl-4,5-dihydroxybenzoate <=> S-Adenosyl-L-homocysteine + 3-Hexaprenyl-4-hydroxy-5-methoxybenzoate + H+ (R04711, EC 2.1.1.114)
* S-Adenosyl-L-methionine + (R,S)-Tetrahydrobenzylisoquinoline <=> S-Adenosyl-L-homocysteine + N-Methyl-(R,S)-tetrahydrobenzylisoquinoline + H+ (R04713, EC 2.1.1.115)
* S-Adenosyl-L-methionine + 6-O-Methylnorlaudanosoline <=> S-Adenosyl-L-homocysteine + Nororientaline + H+ (R04714, EC 2.1.1.121)
* S-Adenosyl-L-methionine + Tetrahydropapaveroline <=> S-Adenosyl-L-homocysteine + 6-O-Methylnorlaudanosoline + H+ (R04715, EC 2.1.1.128)
* Dodecanoyl-[acyl-carrier protein] + NAD+ <=> trans-Dodec-2-enoyl-[acp] + NADH + H+ (R04724, EC 1.3.1.9, 2.3.1.-)
* Dodecanoyl-[acyl-carrier protein] + NADP+ <=> trans-Dodec-2-enoyl-[acp] + NADPH + H+ (R04725, EC 1.3.1.10, 1.3.1.104)
* (S)-3-Hydroxyhexadecanoyl-CoA + NAD+ <=> 3-Oxopalmitoyl-CoA + NADH + H+ (R04737, EC 1.1.1.211, 1.1.1.35)
* (S)-3-Hydroxydodecanoyl-CoA + NAD+ <=> 3-Oxododecanoyl-CoA + NADH + H+ (R04741, EC 1.1.1.211, 1.1.1.35)
* (S)-Hydroxydecanoyl-CoA + NAD+ <=> 3-Oxodecanoyl-CoA + NADH + H+ (R04743, EC 1.1.1.211, 1.1.1.35)
* (S)-3-Hydroxyoctanoyl-CoA + NAD+ <=> 3-Oxooctanoyl-CoA + NADH + H+ (R04745, EC 1.1.1.211, 1.1.1.35)
* (S)-Hydroxyhexanoyl-CoA + NAD+ <=> 3-Oxohexanoyl-CoA + NADH + H+ (R04748, EC 1.1.1.211, 1.1.1.35)
* Decanoyl-CoA + NADP+ <=> trans-Dec-2-enoyl-CoA + NADPH + H+ (R04753, EC 1.3.1.38, 1.3.1.8)
* 11beta-Hydroxyandrost-4-ene-3,17-dione + NADP+ <=> Adrenosterone + NADPH + H+ (R04758, EC 1.1.1.146)
* Dihydromacarpine + Oxygen + H+ <=> Macarpine + Hydrogen peroxide (R04768, EC 1.5.3.12)
* Diimine + 2 e- + 2 H+ <=> Hydrazine (R04782, EC 1.18.6.1)
* 5-Cholestene + Oxygen + NADPH + H+ <=> 5,6beta-Epoxy-5beta-cholestane + NADP+ + H2O (R04789, EC 1.14.13.-)
* 5-Cholestene + NADPH + Oxygen + H+ <=> 5,6alpha-Epoxy-5alpha-cholestane + NADP+ + H2O (R04790, EC 1.14.13.-)
* 3alpha,7alpha,26-Trihydroxy-5beta-cholestane + NAD+ <=> 3alpha,7alpha-Dihydroxy-5beta-cholestan-26-al + NADH + H+ (R04805, EC 1.1.1.1)
* 3alpha,7alpha-Dihydroxy-5beta-cholestane + Oxygen + 2 H+ + 2 Reduced adrenal ferredoxin <=> 3alpha,7alpha,26-Trihydroxy-5beta-cholestane + H2O + 2 Oxidized adrenal ferredoxin (R04806, EC 1.14.15.15)
* 3alpha,7alpha,12alpha-Trihydroxy-5beta-cholestane + Oxygen + 2 H+ + 2 Reduced adrenal ferredoxin <=> 3alpha,7alpha,12alpha,26-Tetrahydroxy-5beta-cholestane + H2O + 2 Oxidized adrenal ferredoxin (R04807, EC 1.14.15.15)
* (24R,25R)-3alpha,7alpha,24-Trihydroxy-5beta-cholestanoyl-CoA + NAD+ <=> 3alpha,7alpha-Dihydroxy-5beta-24-oxocholestanoyl-CoA + NADH + H+ (R04810, EC 1.1.1.-)
* (24R,25R)-3alpha,7alpha,12alpha,24-Tetrahydroxy-5beta-cholestanoyl-CoA + NAD+ <=> 3alpha,7alpha,12alpha-Trihydroxy-5beta-24-oxocholestanoyl-CoA + NADH + H+ (R04812, EC 1.1.1.-)
* 7alpha-Hydroxy-5beta-cholestan-3-one + NADP+ <=> 7alpha-Hydroxycholest-4-en-3-one + NADPH + H+ (R04817, EC 1.3.1.3)
* 3alpha,7alpha-Dihydroxy-5beta-cholestane + NAD+ <=> 7alpha-Hydroxy-5beta-cholestan-3-one + NADH + H+ (R04818, EC 1.1.1.50)
* 3alpha,7alpha-Dihydroxy-5beta-cholestane + NADP+ <=> 7alpha-Hydroxy-5beta-cholestan-3-one + NADPH + H+ (R04819, EC 1.1.1.50)
* 7alpha,12alpha-Dihydroxy-5beta-cholestan-3-one + NADP+ <=> 4-Cholesten-7alpha,12alpha-diol-3-one + NADPH + H+ (R04823, EC 1.3.1.3)
* 3alpha,7alpha,12alpha-Trihydroxy-5beta-cholestane + NAD+ <=> 7alpha,12alpha-Dihydroxy-5beta-cholestan-3-one + NADH + H+ (R04824, EC 1.1.1.50)
* 3alpha,7alpha,12alpha-Trihydroxy-5beta-cholestane + NADP+ <=> 7alpha,12alpha-Dihydroxy-5beta-cholestan-3-one + NADPH + H+ (R04825, EC 1.1.1.50)
* Tetrahydrocortisone + NAD+ <=> 17alpha,21-Dihydroxy-5beta-pregnane-3,11,20-trione + NADH + H+ (R04829, EC 1.1.1.50)
* Tetrahydrocortisone + NADP+ <=> 17alpha,21-Dihydroxy-5beta-pregnane-3,11,20-trione + NADPH + H+ (R04830, EC 1.1.1.50)
* Cortolone + NAD+ <=> Tetrahydrocortisone + NADH + H+ (R04831, EC 1.1.1.53)
* Urocortisol + NAD+ <=> Dihydrocortisol + NADH + H+ (R04832, EC 1.1.1.50)
* Urocortisol + NADP+ <=> Dihydrocortisol + NADPH + H+ (R04833, EC 1.1.1.50)
* Cortol + NAD+ <=> Urocortisol + NADH + H+ (R04834, EC 1.1.1.53)
* 3alpha,11beta,21-Trihydroxy-20-oxo-5beta-pregnan-18-al + NAD+ <=> 11beta,21-Dihydroxy-3,20-oxo-5beta-pregnan-18-al + NADH + H+ (R04835, EC 1.1.1.50)
* 3alpha,11beta,21-Trihydroxy-20-oxo-5beta-pregnan-18-al + NADP+ <=> 11beta,21-Dihydroxy-3,20-oxo-5beta-pregnan-18-al + NADPH + H+ (R04836, EC 1.1.1.50)
* Tetrahydrocorticosterone + NAD+ <=> 11beta,21-Dihydroxy-5beta-pregnane-3,20-dione + NADH + H+ (R04837, EC 1.1.1.50)
* Tetrahydrocorticosterone + NADP+ <=> 11beta,21-Dihydroxy-5beta-pregnane-3,20-dione + NADPH + H+ (R04838, EC 1.1.1.50)
* Tetrahydrocorticosterone + NADP+ <=> 3alpha,21-Dihydroxy-5beta-pregnane-11,20-dione + NADPH + H+ (R04840, EC 1.1.1.146)
* 3alpha,21-Dihydroxy-5beta-pregnane-11,20-dione + NAD+ <=> 21-Hydroxy-5beta-pregnane-3,11,20-trione + NADH + H+ (R04842, EC 1.1.1.50)
* 3alpha,21-Dihydroxy-5beta-pregnane-11,20-dione + NADP+ <=> 21-Hydroxy-5beta-pregnane-3,11,20-trione + NADPH + H+ (R04843, EC 1.1.1.50)
* 3alpha,20alpha,21-Trihydroxy-5beta-pregnan-11-one + NAD+ <=> 3alpha,21-Dihydroxy-5beta-pregnane-11,20-dione + NADH + H+ (R04844, EC 1.1.1.53)
* Pregnanolone + NAD+ <=> 5beta-Pregnane-3,20-dione + NADH + H+ (R04845, EC 1.1.1.50)
* Pregnanolone + NADP+ <=> 5beta-Pregnane-3,20-dione + NADPH + H+ (R04846, EC 1.1.1.50)
* Pregnanediol + NAD+ <=> Pregnanolone + NADH + H+ (R04847, EC 1.1.1.53)
* 11-Deoxycortisol + H+ + NADH <=> 17alpha,21-Dihydroxypregnenolone + NAD+ (R04849, EC 1.1.1.145, 5.3.3.1)
* 17alpha,21-Dihydroxypregnenolone + 2 Reduced ferredoxin + Oxygen + 2 H+ <=> 11beta,17alpha,21-Trihydroxypregnenolone + 2 Oxidized ferredoxin + H2O (R04850, EC 1.14.15.4)
* 20alpha-Hydroxycholesterol + Oxygen + 2 Reduced adrenal ferredoxin + 2 H+ <=> 20alpha,22beta-Dihydroxycholesterol + H2O + 2 Oxidized adrenal ferredoxin (R04854, EC 1.14.15.6)
* 22(R)-Hydroxycholesterol + Oxygen + 2 Reduced adrenal ferredoxin + 2 H+ <=> 20alpha,22beta-Dihydroxycholesterol + H2O + 2 Oxidized adrenal ferredoxin (R04855, EC 1.14.15.6)
* O-Acetyl-L-serine + Thiosulfate + Thioredoxin + H+ <=> L-Cysteine + Sulfite + Thioredoxin disulfide + Acetate (R04859, EC 2.5.1.47, 2.5.1.49)
* Homoisocitrate + NAD+ <=> Oxaloglutarate + NADH + H+ (R04862, EC 1.1.1.286, 1.1.1.87)
* Imidazol-5-yl-pyruvate + NADH + H+ <=> Imidazole lactate + NAD+ (R04876)
* 3,4-Dihydroxyphenylethyleneglycol + NAD+ <=> 3,4-Dihydroxymandelaldehyde + NADH + H+ (R04880, EC 1.1.1.1)
* 3,4-Dihydroxymandelaldehyde + NAD+ + H2O <=> 3,4-Dihydroxymandelate + NADH + H+ (R04882, EC 1.2.1.5)
* 3,4-Dihydroxymandelaldehyde + NADP+ + H2O <=> 3,4-Dihydroxymandelate + NADPH + H+ (R04883, EC 1.2.1.5)
* 3-Methoxy-4-hydroxyphenylacetaldehyde + NAD+ + H2O <=> Homovanillate + NADH + H+ (R04888, EC 1.2.1.5)
* 3-Methoxy-4-hydroxyphenylacetaldehyde + NADP+ + H2O <=> Homovanillate + NADPH + H+ (R04889, EC 1.2.1.5)
* 3-Methoxy-4-hydroxyphenylglycolaldehyde + NAD+ + H2O <=> 3-Methoxy-4-hydroxymandelate + NADH + H+ (R04891, EC 1.2.1.5)
* 3-Methoxy-4-hydroxyphenylglycolaldehyde + NADP+ + H2O <=> 3-Methoxy-4-hydroxymandelate + NADPH + H+ (R04892, EC 1.2.1.5)
* Luteoforol + NADP+ <=> Eriodictyol + NADPH + H+ (R04901, EC 1.1.1.234)
* 5-Hydroxyindoleacetaldehyde + NAD+ + H2O <=> 5-Hydroxyindoleacetate + H+ + NADH (R04903, EC 1.2.1.3)
* 5-(3'-Carboxy-3'-oxopropenyl)-4,6-dihydroxypicolinate + NADPH + H+ <=> 5-(3'-Carboxy-3'-oxopropyl)-4,6-dihydroxypicolinate + NADP+ (R04910, EC 1.3.1.-)
* 5-(2'-Formylethyl)-4,6-dihydroxypicolinate + NAD+ + H2O <=> 5-(2'-Carboxyethyl)-4,6-dihydroxypicolinate + NADH + H+ (R04916, EC 1.2.1.-)
* 5-(2'-Formylethyl)-4,6-dihydroxypicolinate + NADP+ + H2O <=> 5-(2'-Carboxyethyl)-4,6-dihydroxypicolinate + NADPH + H+ (R04917, EC 1.2.1.-)
* 3-Hydroxypropionyl-CoA + NADP+ <=> 3-Oxopropionyl-CoA + NADPH + H+ (R04919, EC 1.1.1.-)
* 3'-Phosphoadenylyl selenate + NADPH <=> Adenosine 3',5'-bisphosphate + Selenite + NADP+ + H+ (R04940)
* (3R)-3-Hydroxyhexanoyl-[acyl-carrier protein] + NADP+ <=> 3-Oxohexanoyl-[acp] + NADPH + H+ (R04953, EC 1.1.1.100, 2.3.1.85)
* Hexanoyl-[acp] + NAD+ <=> trans-Hex-2-enoyl-[acp] + NADH + H+ (R04955, EC 1.3.1.9, 2.3.1.-)
* Hexanoyl-[acp] + NADP+ <=> trans-Hex-2-enoyl-[acp] + NADPH + H+ (R04956, EC 1.3.1.10, 1.3.1.104)
* Octanoyl-[acp] + NAD+ <=> trans-Oct-2-enoyl-[acp] + NADH + H+ (R04958, EC 1.3.1.9, 2.3.1.-)
* Octanoyl-[acp] + NADP+ <=> trans-Oct-2-enoyl-[acp] + NADPH + H+ (R04959, EC 1.3.1.10, 1.3.1.104)
* Decanoyl-[acp] + NAD+ <=> trans-Dec-2-enoyl-[acp] + NADH + H+ (R04961, EC 1.3.1.9, 2.3.1.-)
* Decanoyl-[acp] + NADP+ <=> trans-Dec-2-enoyl-[acp] + NADPH + H+ (R04962, EC 1.3.1.10, 1.3.1.104)
* (3R)-3-Hydroxydodecanoyl-[acyl-carrier protein] + NADP+ <=> 3-Oxododecanoyl-[acp] + NADPH + H+ (R04964, EC 1.1.1.100, 2.3.1.85)
* Tetradecanoyl-[acp] + NAD+ <=> trans-Tetradec-2-enoyl-[acp] + NADH + H+ (R04966, EC 1.3.1.9, 2.3.1.-)
* Tetradecanoyl-[acp] + NADP+ <=> trans-Tetradec-2-enoyl-[acp] + NADPH + H+ (R04967, EC 1.3.1.10, 1.3.1.104)
* Hexadecanoyl-[acp] + NAD+ <=> trans-Hexadec-2-enoyl-[acp] + NADH + H+ (R04969, EC 1.3.1.9, 2.3.1.-)
* Hexadecanoyl-[acp] + NADP+ <=> trans-Hexadec-2-enoyl-[acp] + NADPH + H+ (R04970, EC 1.3.1.10, 1.3.1.104)
* Uroporphyrinogen I + Reduced acceptor <=> Uroporphyrin I + Acceptor + 6 H+ (R04971)
* Coproporphyrinogen I + Acceptor <=> Coproporphyrin I + Reduced acceptor + 6 H+ (R04973)
* 2-Octaprenylphenol + Oxygen + NADPH + H+ <=> 2-Octaprenyl-6-hydroxyphenol + NADP+ + H2O (R04987, EC 1.14.13.240)
* Methylimidazole acetaldehyde + NAD+ + H2O <=> Methylimidazoleacetic acid + NADH + H+ (R04996, EC 1.2.1.5)
* Cyanidin + Succinate + CO2 + 2 H2O <=> Leucocyanidin + 2-Oxoglutarate + Oxygen + H+ (R05036, EC 1.14.20.4)
